Galactose metabolism in Chloroflexus aurantiacus (strain ATCC 29366 / DSM 635 / J-10-fl)

Class: Carbohydrate metabolism

Member: Galactokinase, gene galK (Caur_3712), UniProt A9WB97, EC 2.7.1.6
  alpha-D-galactose + ATP = alpha-D-galactose 1-phosphate + ADP + H(+) [RHEA:13553]
  Location: Cytoplasm
  Evidence for the pathway: by sequence model
